GlnKL two-component signal transduction system

Organism: Bacillus subtilis 168
Source: BsubCyc 2.6

Reactions in order:
1. glnK (BSU36520) product [cell envelope (sensu Gram-positive Bacteria)] + glnL (BSU02450) product [cytosol] => glnK (BSU36520) product [cell envelope (sensu Gram-positive Bacteria)] + glnL (BSU02450) product [cytosol] (RXN8J2-42)
   no enzyme is linked to this step in the database
2. ATP [cytosol] + glnK (BSU36520) product [cell envelope (sensu Gram-positive Bacteria)] => ADP [cytosol] + glnK (BSU36520) product [cell envelope (sensu Gram-positive Bacteria)] (RXN8J2-43)
   no enzyme is linked to this step in the database

Genes (2): glnL, glnK

Identifier: PWY8J2-19
Pathway class: Signal transduction pathways
